# D-Galactose Degradation (Leloir pathway) (SMP0012059, PW012921)

Organism: Arabidopsis thaliana
Category: Metabolite Pathway / Metabolic

## Description
The Leloir pathway is a metabolic pathway for the catabolism of D-galactose into D-glucopyranose 6-phosphate named after Luis Federico Leloir . Since galactose cannot be directly used for glycolysis, it needs to be converted into a different form. This pathway starts in the cytosol and finishes in the chloroplast. First, aldose 1-epimerase is a predicted enzyme (coloured orange in the image) that is theorized to catalyze the conversion of beta-D-galactose into alpha-D-galactose. This enzyme has not yet been elucidated for Arabidopsis thaliana. Second, galactokinase catalyzes the conversion of alpha-D-galactose into alpha-D-galactose 1-phosphate. Third, D-galactose-1-phosphate uridylyltransferase is a predicted enzyme theorized to catalyze the reaction whereby alpha-D-galactose 1-phosphate and UDP-glucose is converted into alpha-D-glucopyranose 1-phosphate and UDP-galactose. This enzyme has not yet been elucidated in Arabidopsis thaliana. UDP-glucose and UDP-galactose can be interconverted by the enzyme UDP-glucose 4-epimerase which requires NAD as a cofactor. Alpha-D-glucopyranose 1-phosphate must then be imported into the chloroplast, by a yet not discovered alpha-D-glucopyranose 1-phosphate transporter. Last, phosphoglucomutase uses magnesium ion as a cofactor to convert alpha-D-glucopyranose 1-phosphate into D-glucopyranose 6-phosphate.

## Steps
1. Beta-D-Galactose <=> D-Galactose; enzyme: aldose 1-epimerase (?); EC 5.1.3.3; in Cytosol
2. Adenosine triphosphate + D-Galactose <=> Adenosine diphosphate + Galactose 1-phosphate + Hydrogen Ion; enzyme: galactokinase (GALK); EC 2.7.1.6; in Cytosol
3. Galactose 1-phosphate + Uridine diphosphate glucose <=> Glucose 1-phosphate + UDP-galactose; enzyme: D-galactose-1-phosphate uridylyltransferase (?); EC 2.7.7.12; in Cytosol
4. Transport: Glucose 1-phosphate [Cytosol] => Glucose 1-phosphate [chloroplast]; transporter: alpha-D-glucopyranose 1-phosphate transporter (?)
5. Glucose 1-phosphate <=> Glucose 6-phosphate; enzyme: phosphoglucomutase (PGM); EC 5.4.2.2; in chloroplast
6. Uridine diphosphate glucose <=> UDP-galactose; enzyme: UDP-glucose 4-epimerase (UGE1); EC 5.1.3.2; in Cytosol

## Linked pathways
lactose degradation via Beta-D-Galactose

## Proteins
galactokinase (GALK, Q9SEE5); aldose 1-epimerase (?, Z0Z000); D-galactose-1-phosphate uridylyltransferase (?, Z0Z000); alpha-D-glucopyranose 1-phosphate transporter (?, Z0Z000); phosphoglucomutase (PGM, Q9SCY0); UDP-glucose 4-epimerase (UGE1, Q42605)

## Metabolites
Adenosine diphosphate; Adenosine triphosphate; Beta-D-Galactose; D-Galactose; Galactose 1-phosphate; Glucose 1-phosphate; Glucose 6-phosphate; Hydrogen Ion; UDP-galactose; Uridine diphosphate glucose

## References
PMID 16644739, PMID 9225860, PMID 10344205, PMID 11130713, PMID 19754426, PMID 8615692, PMID 11130712, PMID 10759515, PMID 10954083, PMID 9628582